Saccharomyces cerevisiae S288C: enzymatic reactions outside pathways, EC 3.1

Source: YeastPathways

Reactions:
- β-nicotinate D-ribonucleotide + H2O => β-D-ribosylnicotinate + phosphate (EC 3.1.3.5; RXN-14227)
   enzyme: IMP 5'-nucleotidase, encoded by ISN1 (YOR155C)
- sn-glycero-3-phosphoethanolamine + H2O => sn-glycerol 3-phosphate + ethanolamine + H+ (EC 3.1.4.46, 3.1.4.2; RXN-14160)
   enzyme: glycerophosphodiester phosphodiesterase, encoded by GDE1 (YPL110C); evidence: experimental, PMID 16141200
- CMP + H2O => cytidine + phosphate (EC 3.1.3.91, 3.1.3.5; RXN-14026)
   enzyme: CMP phosphatase, encoded by PHM8 (YER037W); cofactors: Mg2+; evidence: experimental, PMID 23670538
   enzyme: IMP 5'-nucleotidase, encoded by ISN1 (YOR155C)
- UMP + H2O => uridine + phosphate (EC 3.1.3.5; RXN-14025)
   enzyme: UMP phosphatase, encoded by PHM8 (YER037W); cofactors: Mg2+; evidence: experimental, PMID 23670538
   enzyme: IMP 5'-nucleotidase, encoded by ISN1 (YOR155C)
- (4R)-4-hydroxy-N-[(2R)-2-hydroxy-very-long-chain-acyl]-1-O-[hydroxy(6-O-{6-O-[(1D-myo-inositol-1-O-yl)phosphoryl]-α-D-mannosyl}-1D-myo-inositol-1-O-yl)hydroxyphosphoryl]sphinganine + H2O => a very-long-chain (2'R)-2'-hydroxy-phytoceramide + phosphoinositol-β-mannoside-phosphoinositol (EC 3.1.4; RXN-13732)
   enzyme: mannosyl-diphosphoinositol-ceramide phospholipase, encoded by ISC1 (YER019W); inhibited by a phosphatidylserine; evidence: experimental, PMID 11006294
- (4R)-4-hydroxy-N-[(2R)-2-hydroxy-very-long-chain-acyl]-1-O-{[6-O-(α-D-mannosyl)-1D-myo-inositol-1-O-yl]hydroxyphosphoryl}sphinganine + H2O => a very-long-chain (2'R)-2'-hydroxy-phytoceramide + phosphoinositol-β-mannoside + H+ (EC 3.1.4; RXN-13731)
   enzyme: mannosyl-inositol-phospho-α hydroxyphytoceramide phospholipase, encoded by ISC1 (YER019W); inhibited by a phosphatidylserine; evidence: experimental, PMID 11006294
- (4R)-4-hydroxy-N-[(2R)-2-hydroxy-very-long-chain-acyl]-1-O-[(1D-myo-inositol-1-O-yl)hydroxyphosphoryl]sphinganine + H2O => a very-long-chain (2'R)-2'-hydroxy-phytoceramide + 1D-myo-inositol 1-monophosphate + H+ (EC 3.1.4; RXN-13730)
   enzyme: inositol-phospho-α hydroxyphytoceramide phospholipase, encoded by ISC1 (YER019W); inhibited by a phosphatidylserine; evidence: experimental, PMID 11006294
- dihomo γ-linolenoyl-CoA + H2O => di-homo-γ-linolenate + coenzyme A + H+ (EC 3.1.2.2; RXN-13435)
   enzyme: acyl-CoA thioesterase, encoded by TES1 (YJR019C)
- (5Z,8Z,11Z,14Z,17Z)-icosapentaenoyl-CoA + H2O => (5Z,8Z,11Z,14Z,17Z)-icosapentaenoate + coenzyme A + H+ (EC 3.1.2.2; RXN-13430)
   enzyme: acyl-CoA thioesterase, encoded by TES1 (YJR019C)
- a 1-phosphatidyl-1D-myo-inositol 4-phosphate + H2O => a 1,2-diacyl-sn-glycerol + D-myo-inositol (1,4)-bisphosphate + H+ (EC 3.1.4.11; RXN-13334)
   enzyme: phosphoinositide-specific phospholipase C, encoded by PLC1 (YPL268W)
- phosphatidylglycerolphosphate (1-oleoyl, 2-palmitoyl) + H2O => 1-oleoyl-2-palmitoyl-phosphatidylglycerol + phosphate (EC 3.1.3.27; RXN-13313)
   enzyme: phosphatidylglycerophosphatase, encoded by GEP4 (YHR100C)
- a dietary all-trans-retinyl ester + H2O => all-trans-retinol + a fatty acid + H+ (EC 3.1.1.3; RXN-12579)
   enzyme: triacylglycerol lipase, encoded by LDH1 (YBR204C)
   enzyme: triglyceride lipase, encoded by LPX1 (YOR084W), TGL2 (YDR058C)
   enzyme: bifunctional triglyceride lipase/lysophosphatidylethanolamine acyltransferase, encoded by TGL3 (YMR313C)
   enzyme: TriacylGlycerol Lipase, encoded by TGL5 (YOR081C)
- tributyrin + H2O => H+ + 1,2-dibutyrin + butanoate (EC 3.1.1.3; RXN-12086)
   enzyme: triglyceride lipase, encoded by TGL2 (YDR058C), LPX1 (YOR084W)
   enzyme: triacylglycerol lipase, encoded by LDH1 (YBR204C)
   enzyme: bifunctional triglyceride lipase/lysophosphatidylethanolamine acyltransferase, encoded by TGL3 (YMR313C)
   enzyme: TriacylGlycerol Lipase, encoded by TGL5 (YOR081C)
   enzyme: phospholipase A2, encoded by TGL4 (YKR089C)
- ADP ribose 1'',2''-cyclic phosphate + H2O => H+ + ADP ribose 1''-phosphate (EC 3.1.4; RXN-12055)
   enzyme: ADP ribose 1'',2''-cyclic phosphate 2''-phosphodiesterase cyclic phosphodiesterase, encoded by CPD1 (YGR247W); Km ADP ribose 1'',2''-cyclic phosphate 330 µM; evidence: experimental, PMID 7929175, 10734185
- a [protein]-L-tyrosine phosphate + H2O => a [protein]-L-tyrosine + phosphate (EC 3.1.3.48; PROTEIN-TYROSINE-PHOSPHATASE-RXN)
   enzyme: protein tyrosine phosphatase, encoded by PTP2 (YOR208W), PPS1 (YBR276C)
   enzyme: protein-tyrosine-phosphatase, encoded by PHO8 (YDR481C), PTP3 (YER075C)
   enzyme: Unknown, encoded by LTP1 (YPR073C)
   enzyme: Multicopy Suppressor of GPA1, encoded by MSG5 (YNL053W)
   enzyme: Stress-inducible Dual specificity Phosphatase, encoded by SDP1 (YIL113W)
   enzyme: Yeast vaccinia virus VH1 Homolog, encoded by YVH1 (YIR026C)
   enzyme: Cell Division Cycle, encoded by CDC14 (YFR028C)
   enzyme: Protein Tyrosine Phosphatase, encoded by PTP1 (YDL230W)
   enzyme: Oxidant-induced Cell-cycle Arrest, encoded by OCA6 (YDR067C)
- H2O + a [protein]-L-glutamate-O5-methyl-ester => a [protein]-α-L-glutamate + methanol + H+ (EC 3.1.1.61; MCPMETEST-RXN)
   enzyme: protein-glutamate methylesterase, encoded by PPE1 (YHR075C)
- 1D-myo-inositol 4-monophosphate + H2O => myo-inositol + phosphate (EC 3.1.3.25; RXN-10952)
   enzyme: 1D-myo-inositol 4-monophosphate phosphatase, encoded by INM1 (YHR046C)
   enzyme: INositol Monophosphatase, encoded by INM2 (YDR287W)
- a myo-inositol monophosphate + H2O => myo-inositol + phosphate (EC 3.1.3.25; RXN-10949)
   enzyme: inositol-phosphate phosphatase, encoded by INM1 (YHR046C)
   enzyme: INositol Monophosphatase, encoded by INM2 (YDR287W)
- a 1-phosphatidyl-1D-myo-inositol 3,4-bisphosphate + H2O => a 1-phosphatidyl-1D-myo-inositol 4-phosphate + phosphate (EC 3.1.3.67; RXN-10947)
   enzyme: TEnsin-like Phosphatase, encoded by TEP1 (YNL128W)
- a phosphatidylglycerol + H2O => a 1,2-diacyl-sn-glycerol + sn-glycerol 3-phosphate + H+ (EC 3.1.4; RXN-10807)
   enzyme: phosphatidylglycerol phospholipase C, encoded by PGC1 (YPL206C); evidence: experimental, PMID 18434318, 16172116
- a [protein] (L-serine/L-threonine) phosphate + H2O => a [protein]-(L-serine/L-threonine) + phosphate (EC 3.1.3.16; 3.1.3.16-RXN)
   enzyme: protein serine/threonine phosphatase, encoded by PPZ2 (YDR436W), FCP1 (YMR277W), PTC1 (YDL006W), PTC6 (YCR079W), PTC3 (YBL056W), PTC4 (YBR125C)
   enzyme: serine/threonine protein phosphatase, encoded by PTC7 (YHR076W)
   enzyme: protein-serine/threonine phosphatase, encoded by RTR2 (YDR066C), DCR2 (YLR361C), PPQ1 (YPL179W), PTC5 (YOR090C), PPG1 (YNR032W), PPZ1 (YML016C), PPT1 (YGR123C), PTC2 (YER089C)
   enzyme: CalModulin binding Protein, gene not recorded (protein CPX-590)
   enzyme: CalciNeurin A, gene not recorded (protein CPX-588)
- a palmitoylated protein + H2O => palmitate + a protein (EC 3.1.2.22; 3.1.2.22-RXN)
   enzyme: palmitoyl-(protein) hydrolase, encoded by YLR118C
- ADP ribose 1''-phosphate + H2O => ADP-D-ribose + phosphate (EC 3.1.3.84; RXN-10034)
   enzyme: putative ADP-ribose 1''-phosphate phosphatase, encoded by YMR087W
   enzyme: ADP-ribose 1''-phosphate phosphatase, encoded by POA1 (YBR022W); inhibited by ADP-D-ribose (competitive); Km ADP ribose 1''-phosphate 2.8 µM; evidence: experimental, PMID 15684411
- L(or D)-O-phosphoserine + H2O + H+ => D-or-L-serine + phosphate (EC 3.1.3.3; PSERPHOSPHA-RXN)
   enzyme: phosphoserine phosphatase, encoded by SER2 (YGR208W)
- a triacyl-sn-glycerol + H2O => a 1,2-diacyl-sn-glycerol + a fatty acid + H+ (EC 3.1.1.34, 3.1.1.3; TRIACYLGLYCEROL-LIPASE-RXN)
   enzyme: triacylglycerol lipase, encoded by LDH1 (YBR204C)
   enzyme: TGL1, encoded by TGL1 (YKL140W)
   enzyme: triglyceride lipase, encoded by LPX1 (YOR084W), TGL2 (YDR058C)
   enzyme: triacylglycerol lipase, encoded by TGL5 (YOR081C); inhibited by Cu2+, Zn2+; evidence: experimental, PMID 16135509, 20016004
   enzyme: triacylglycerol lipase, encoded by TGL4 (YKR089C); inhibited by cerulenin; evidence: experimental, PMID 16135509, 16267052, 19150427, 20332534
   enzyme: triacylglycerol lipase, encoded by TGL3 (YMR313C); inhibited by cerulenin; evidence: experimental, PMID 10515935, 12682047, 23673660
- a 3'-phosphopolynucleotide + H2O => a polynucleotide without a 3'-phosphate + phosphate (EC 3.1.3.32; POLYNUCLEOTIDE-3-PHOSPHATASE-RXN)
   enzyme: polynucleotide 3'-phosphatase, encoded by TPP1 (YMR156C)
- a 2,3,4-saturated fatty acyl CoA + H2O => a 2,3,4-saturated fatty acid + coenzyme A + H+ (EC 3.1.2.20; THIOESTER-RXN)
   enzyme: acyl-CoA thioesterase, encoded by TES1 (YJR019C)
- a 1-phosphatidyl-1D-myo-inositol 3-phosphate + H2O => a 1-phosphatidyl-1D-myo-inositol + phosphate (EC 3.1.3.64; PHOSPHATIDYLINOSITOL-3-PHOSPHATASE-RXN)
   enzyme: phosphatidylinositol-3-phosphatase, encoded by YMR1 (YJR110W)
- H2O + a steryl-ester => a fatty acid + a sterol + H+ (EC 3.1.1.13; STEROL-ESTERASE-RXN)
   enzyme: triglyceride lipase, encoded by TGL2 (YDR058C), LPX1 (YOR084W)
   enzyme: bifunctional triglyceride lipase/lysophosphatidylethanolamine acyltransferase, encoded by TGL3 (YMR313C)
   enzyme: sterol esterase, encoded by YEH2 (YLR020C), YEH1 (YLL012W)
   enzyme: TriGlyceride Lipase, encoded by TGL1 (YKL140W)
- H2O + D-sedoheptulose-1,7-bisphosphate => D-sedoheptulose 7-phosphate + phosphate (EC 3.1.3.37; SEDOHEPTULOSE-BISPHOSPHATASE-RXN)
   enzyme: SedoHeptulose 1,7-Bisphosphatase, encoded by SHB17 (YKR043C)
- a 2-lysophosphatidate + H2O => a 1-acyl-sn-glycerol + phosphate (EC 3.1.3.106; RXNQT-4375)
   enzyme: lysophosphatidate phosphatase, encoded by PHM8 (YER037W); cofactors: Mg2+; evidence: experimental, PMID 18234677
- a 2-lysophosphatidylcholine + H2O => a carboxylate + sn-glycero-3-phosphocholine + H+ (EC 3.1.1.5; LYSOPHOSPHOLIPASE-RXN)
   enzyme: phospholipase B, encoded by SPO1 (YNL012W), PLB3 (YOL011W), PLB2 (YMR006C), PLB1 (YMR008C)
   enzyme: Neuropathy Target Esterase, encoded by NTE1 (YML059C)
- a tRNA precursor with a 5' extension + H2O => an uncharged tRNA + a tRNA fragment (EC 3.1.26.5; RXN0-6480)
   enzyme: ribonuclease P, gene not recorded (protein CPX-1873)
- H2O + 1D-myo-inositol 1-monophosphate => myo-inositol + phosphate (EC 3.1.3.25; RXN0-5408)
   enzyme: 1D-myo-inositol 1-monophosphate phosphatase, encoded by INM1 (YHR046C)
- H2O + an sn-glycerol 3-phosphate => an alcohol + sn-glycerol 3-phosphate + H+ (EC 3.1.4.46; GLYCPDIESTER-RXN)
   enzyme: glycerophosphodiesterase, encoded by GDE1 (YPL110C); evidence: experimental, PMID 16141200
   enzyme: phosphatidylglycerol phospholipase C, encoded by PGC1 (YPL206C); evidence: experimental, PMID 18434318, 16172116
- (3E,5Z)-tetradeca-3,5-dienoyl-CoA + H2O => H+ + (3E,5Z)-tetradecadienoate + coenzyme A (EC 3.1.2; RXN0-5390)
   enzyme: acyl-CoA thioesterase, encoded by TES1 (YJR019C); inhibited by coenzyme A; evidence: experimental, PMID 10092594, 11330035, 16490786, 19830908
- a double stranded DNA + n H2O => n+1 5'-phosphooligonucleotide (EC 3.1.11.5; RXN0-2605)
   enzyme: exodeoxyribonuclease V, encoded by EXO5 (YBR163W)
- 2,5-dichloro-trans-dienelactone + H2O => 2,5-dichloromaleylacetate + H+ (EC 3.1.1.45; RXN-9890)
   enzyme: carboxymethylenebutenolidase, encoded by YDL086W
- 5-chloro-trans-dienelactone + H2O => 5-chloromaleylacetate + H+ (EC 3.1.1.45; RXN-9887)
   enzyme: carboxymethylenebutenolidase, encoded by YDL086W
- trans-dienelactone + H2O => H+ + 2-maleylacetate (EC 3.1.1.45; RXN-9868)
   enzyme: dienelactone hydrolase, encoded by YDL086W
- 2-chloro-cis-dienelactone + H2O => H+ + 2-chloromaleylacetate (EC 3.1.1.45; RXN-9857)
   enzyme: carboxymethylenebutenolidase, encoded by YDL086W
- ethylphosphate + H2O => phosphate + ethanol (EC 3.1.3.1; RXN-8748)
   enzyme: ethylphosphate phosphatase, encoded by PHO8 (YDR481C)
- D-myo-inositol (1,3,4,5)-tetrakisphosphate + H2O => D-myo-inositol (1,3,4)-trisphosphate + phosphate (EC 3.1.3.56; RXN-8730)
   enzyme: inositol polyphosphate 5-phosphatase, encoded by INP53 (YOR109W), INP54 (YOL065C), INP52 (YNL106C)
- 2-chloro-trans-dienelactone + H2O => 2-chloromaleylacetate + H+ (EC 3.1.1.45; DIENELACHYDRO-RXN)
   enzyme: carboxymethylenebutenolidase, encoded by YDL086W
- (2E,6E)-farnesyl diphosphate + H2O => (2E,6E)-farnesol + diphosphate (EC 3.1.7.6; RXN-8617)
   enzyme: (2E,6E)-farnesyl diphosphate phosphatase, encoded by PHO8 (YDR481C); evidence: experimental, PMID 16484724
- a 2-acylglycerol + H2O => glycerol + a fatty acid + H+ (EC 3.1.1.23, 3.1.1.79; RXN-7952)
   enzyme: acylglycerol lipase, encoded by YJU3 (YKL094W)
- S-(2-hydroxyacyl)glutathione + H2O => glutathione + a 2-hydroxy carboxylate + H+ (EC 3.1.2.6; RXN-7919)
   enzyme: hydroxyacylglutathione hydrolase, encoded by GLO2 (YDR272W)
   enzyme: glyoxylase-II, encoded by GLO4 (YOR040W)
- H2O + cis-dienelactone => H+ + 2-maleylacetate (EC 3.1.1.45; CARBOXYMETHYLENEBUTENOLIDASE-RXN)
   enzyme: dienelactone hydrolase, encoded by YDL086W
- a carboxylic ester + H2O => an alcohol + a carboxylate + H+ (EC 3.1.1.1; CARBOXYLESTERASE-RXN)
   enzyme: carboxylic ester hydrolase, encoded by CLD1 (YGR110W)
   enzyme: putative carboxylic ester hydrolase, encoded by SPO1 (YNL012W), YOR022C
- β-nicotinamide D-ribonucleotide + H2O => 1-(β-D ribofuranosyl)nicotinamide + phosphate (EC 3.1.3.5; RXN-5841)
   enzyme: β-nicotinamide D-ribonucleotide phosphatase, encoded by PHO8 (YDR481C)
   enzyme: IMP 5'-nucleotidase, encoded by ISN1 (YOR155C)
- NADP+ + H2O => NAD+ + phosphate (EC 3.1.3.108; RXN-5822)
   enzyme: putative acid phosphatase, encoded by DIA3 (YDL024C)
   enzyme: acid phosphatase, encoded by PHO12 (YHR215W), PHO11 (YAR071W)
   enzyme: NADP+ phosphatase, encoded by PHO8 (YDR481C)
   enzyme: acid phosphatase phoE, encoded by PHO5 (YBR093C)
   enzyme: acid phosphatase phoC, encoded by PHO3 (YBR092C)
- H2O + an N-modified aminoacyl-[tRNA] => an uncharged tRNA + an N-modified amino acid + H+ (EC 3.1.1.29; AMINOCYL-TRNA-HYDROLASE-RXN)
   enzyme: peptidyl-tRNA hydrolase, encoded by PTH1 (YHR189W), PTH2 (YBL057C)
- a phosphate monoester + H2O => an alcohol + phosphate (EC 3.1.3.1; ALKAPHOSPHA-RXN)
   enzyme: alkaline phosphatase, encoded by PHO8 (YDR481C); evidence: experimental, PMID 16484724
- an acyl-CoA + H2O => coenzyme A + a carboxylate + H+ (EC 3.1.2.20; ACYL-COA-HYDROLASE-RXN)
   enzyme: acyl-CoA thioesterase, encoded by TES1 (YJR019C)
   enzyme: acyl-CoA thioesterase, encoded by ATF1 (YOR377W); evidence: experimental, PMID 28160314
- a phosphate monoester + H2O => an alcohol + phosphate (EC 3.1.3.2; ACID-PHOSPHATASE-RXN)
   enzyme: acid phosphatase, encoded by PHO3 (YBR092C), PHO5 (YBR093C), PHO11 (YAR071W), DET1 (YDR051C), PHO12 (YHR215W)
   enzyme: Digs Into Agar, encoded by DIA3 (YDL024C)
- H2O + acetyl-CoA => H+ + acetate + coenzyme A (EC 3.1.2.1; ACETYL-COA-HYDROLASE-RXN)
   enzyme: acetyl-CoA hydrolase, encoded by ACH1 (YBL015W); evidence: experimental, PMID 1970569
- 4-nitrophenyl phosphate + H2O => 4-nitrophenol + phosphate + H+ (EC 3.1.3.41; 4-NITROPHENYLPHOSPHATASE-RXN)
   enzyme: p-nitrophenyl phosphatase, encoded by PHO13 (YDL236W)
- H2O + adenosine 3',5'-bisphosphate => phosphate + AMP (EC 3.1.3.7; 325-BISPHOSPHATE-NUCLEOTIDASE-RXN)
   enzyme: 3'(2')5'-bisphosphate nucleotidase, encoded by MET22 (YOL064C)
- a ribonucleoside 2',3'-cyclic phosphate + H2O => a ribonucleoside 2'-phosphate + H+ (EC 3.1.4.37; 3.1.4.37-RXN)
   enzyme: 2',3'-cyclic-nucleotide 3'-phosphodiesterase, encoded by CPD1 (YGR247W); evidence: experimental, PMID 10734185. Note: Km values for adenosine 2',3'-cyclic monophosphate, cytidine 2',3'-cyclic monophosphate, guanosine 2',3'-cyclic monophosphate and uridine 2'3'-cyclic monophosphate were 4.97, 12.18, 14.29 and 8.91 mM, respectively [PMID 10734185].
- sn-glycero-3-phosphocholine + H2O => H+ + sn-glycerol 3-phosphate + choline (EC 3.1.4.2; 3.1.4.2-RXN)
   enzyme: glycerophosphocholine phosphodiesterase, encoded by GDE1 (YPL110C); evidence: experimental, PMID 16141200
- a nucleoside cyclic 3',5'-monophosphate + H2O => a nucleoside 5'-monophosphate + H+ (EC 3.1.4.17; 3.1.4.17-RXN)
   enzyme: high affinity cAMP phosphodiesterase, encoded by PDE2 (YOR360C)
   enzyme: 3',5'-cyclic-nucleotide phosphodiesterase, low affinity, encoded by PDE1 (YGL248W)
- a 1-palmitoyl-2-acyl-sn-glycerol 3-phosphate + H2O => a 1-palmitoyl-2-acyl-sn-glycerol + phosphate (EC 3.1.3.4; RXN-20566)
   enzyme: bifunctional diacylglycerol diphosphate phosphatase/phosphatidate phosphatase, encoded by DPP1 (YDR284C)
   enzyme: phosphatidate phosphatase, encoded by APP1 (YNL094W)
- H2O + 2-deoxy-D-glucose 6-phosphate => 2-deoxy-D-glucose + phosphate (EC 3.1.3.68; 3.1.3.68-RXN)
   enzyme: 2-deoxyglucose-6-phosphatase, encoded by DOG2 (YHR043C), DOG1 (YHR044C)
- 1-phosphatidyl-1D-myo-inositol 3,4,5-trisphosphate + H2O => a 1-phosphatidyl-1D-myo-inositol 4,5-bisphosphate + phosphate (EC 3.1.3.67; 3.1.3.67-RXN)
   enzyme: TEnsin-like Phosphatase, encoded by TEP1 (YNL128W)
- a phosphatidylserine + H2O => a 1-lysophosphatidylserine + a fatty acid + H+ (EC 3.1.1.111; RXN-20542)
   enzyme: phosphatidylserine sn-1 acylhydrolase, encoded by ATG15 (YCR068W); evidence: experimental, PMID 27543826
- a 1-acyl-2-arachidonoyl-sn-glycerol 3-phosphate + H2O => an 1-acyl-2-arachidonoyl-sn-glycerol + phosphate (EC 3.1.3.4; RXN-20535)
   enzyme: bifunctional diacylglycerol diphosphate phosphatase/phosphatidate phosphatase, encoded by DPP1 (YDR284C)
   enzyme: phosphatidate phosphatase, encoded by APP1 (YNL094W)
- H2O + D-myo-inositol (1,4,5)-trisphosphate => D-myo-inositol (1,4)-bisphosphate + phosphate (EC 3.1.3.56; 3.1.3.56-RXN)
   enzyme: inositol polyphosphate 5-phosphatase, encoded by INP54 (YOL065C), INP53 (YOR109W), INP52 (YNL106C)
   enzyme: phosphatidylinositol 4,5-bisphosphate 5-phosphatase, encoded by INP51 (YIL002C)
- H2O + β-D-fructose 2,6-bisphosphate => phosphate + β-D-fructofuranose 6-phosphate (EC 3.1.3.46; 3.1.3.46-RXN)
   enzyme: fructose-2,6-bisphosphatase, encoded by FBP26 (YJL155C); evidence: experimental, PMID 1322693
   enzyme: YLR345W, encoded by YLR345W
- a 1-acyl-2-arachidonoyl-phosphatidylcholine + H2O => a 1-acyl-2-arachidonoyl-sn-glycerol 3-phosphate + choline + H+ (EC 3.1.4.4; RXN-20531)
   enzyme: phospholipase D, encoded by SPO14 (YKR031C)
- a tRNA precursor with a 5' extension and a short 3' extension + H2O => a tRNA precursor with a short 3' extension + a tRNA fragment (EC 3.1.26.5; 3.1.26.5-RXN)
   enzyme: ribonuclease P, gene not recorded (protein CPX-1294)
- RNase III mRNA processing substrate + 2 H2O => RNase III processing product mRNA + 2 mRNA fragment (EC 3.1.26.3; 3.1.26.3-RXN)
   enzyme: ribonuclease III, encoded by RNT1 (YMR239C)
- a tRNA precursor + H2O => mature tRNA + a single-stranded oligoribonucleotide (EC 3.1.26.11; 3.1.26.11-RXN)
   enzyme: tRNase Z, encoded by TRZ1 (YKR079C)
- a mRNA with poly(A) tail + n H2O => an mRNA + n AMP (EC 3.1.13.4; 3.1.13.4-RXN)
   enzyme: poly(A)-specific ribonuclease, gene not recorded (protein CPX-1800)
   enzyme: Poly(A)-binding protein-dependent poly(A) riboNuclease, gene not recorded (protein CPX-3294)
- a [DNA]-3'-hydroxyl + H2O => a [DNA]-3'-hydroxyl + a 2'-deoxyribonucleoside 5'-monophosphate (EC 3.1.11.2; 3.1.11.2-RXN)
   enzyme: RADiation sensitive, gene not recorded (protein CPX-1806)
- a 1-arachidonoyl-2-acyl-sn-glycerol 3-phosphate + H2O => a 1-arachidonoyl-2-acyl-sn-glycerol + phosphate (EC 3.1.3.4; RXN-20514)
   enzyme: bifunctional diacylglycerol diphosphate phosphatase/phosphatidate phosphatase, encoded by DPP1 (YDR284C)
   enzyme: phosphatidate phosphatase, encoded by APP1 (YNL094W)
- a 1-acyl-sn-glycerol + H2O => glycerol + a fatty acid + H+ (EC 3.1.1.23; 3.1.1.23-RXN)
   enzyme: monoacylglycerol lipase, encoded by MGL2 (YMR210W); Km a 1-acyl-sn-glycerol 25.89 µM; evidence: experimental, PMID 26991558. Note: The kinetic parameters are for 1-palmitoyl-sn-glycerol as substrate which showed the relatively highest activity. The enzyme was active over a broad pH range [PMID 26991558]
   enzyme: monoacylglycerol lipase, encoded by YJU3 (YKL094W); evidence: experimental, PMID 10515935, 20554061
- 1-oleoyl-sn-glycerol 3-phosphate + H2O => 1-oleoyl-sn-glycerol + phosphate (EC 3.1.3.106; RXN-19707)
   enzyme: 1-oleoyl-sn-glycerol 3-phosphate phosphatase, encoded by PHM8 (YER037W); cofactors: Mg2+; Km 1-oleoyl-sn-glycerol 3-phosphate 34 µM; evidence: experimental, PMID 18234677
- isobutyl acetate + H2O => isobutanol + acetate + H+ (EC 3.1.1.112; RXN-19386)
   enzyme: isobut acetate esterase, encoded by IAH1 (YOR126C); Km isobutyl acetate 15300 µM; evidence: experimental, PMID 10855721
- 3-methylbutyl acetate + H2O => 3-methylbutanol + acetate + H+ (EC 3.1.1.112; RXN-19385)
   enzyme: isoamyl acetate esterase, encoded by IAH1 (YOR126C); Km 3-methylbutyl acetate 40300 µM; evidence: experimental, PMID 10855721
- a 2-lysophosphatidylethanolamine + H2O => a carboxylate + sn-glycero-3-phosphoethanolamine + H+ (EC 3.1.1.5; RXN-19312)
   enzyme: lysophospholipase, encoded by PLB3 (YOL011W), PLB1 (YMR008C), PLB2 (YMR006C), NTE1 (YML059C)
- a RNA-DNA hybrid + n H2O => DNA + n nucleoside 5'-monophosphate (EC 3.1.26.4; 3.1.26.4-RXN)
   enzyme: RNase H, encoded by RNH70 (YGR276C)
- DNA combined with exogenous DNA to form a recombinational junction + H2O => resolution of recombinational junction formation of two intact strands (EC 3.1.21.10; 3.1.22.4-RXN)
   enzyme: crossover junction endodeoxyribonuclease, encoded by YEN1 (YER041W)
   enzyme: TOPoisomerase, gene not recorded (protein CPX-1071)
   enzyme: Cruciform Cutting Endonuclease, encoded by CCE1 (YKL011C)
- a 2-acyl-1-alkyl-sn-glycerol 3-phosphate + H2O => a 2-acyl-1-alkyl-sn-glycerol + phosphate (EC 3.1.3.4; RXN-17730)
   enzyme: bifunctional diacylglycerol diphosphate phosphatase/phosphatidate phosphatase, encoded by DPP1 (YDR284C)
   enzyme: phosphatidate phosphatase, encoded by APP1 (YNL094W)
- 1-[18-hydroxyoeoyl]-2-[18-hydroxy-lioleoyl]-sn-glycerol 3-phosphate + H2O <=> 1-[18-hydroxyoeoyl]-2-[18-hydroxy-linoleoyl]-sn-glycerol + phosphate (EC 3.1.3.4; RXN-16121)
   enzyme: bifunctional diacylglycerol diphosphate phosphatase/phosphatidate phosphatase, encoded by DPP1 (YDR284C)
   enzyme: phosphatidate phosphatase, encoded by APP1 (YNL094W)
- 1-stearoyl-2-palmitoyl-sn-glycerol 3-phosphate + H2O <=> 1-stearoyl-2-palmitoyl-glycerol + phosphate (EC 3.1.3.4; RXN-16030)
   enzyme: bifunctional diacylglycerol diphosphate phosphatase/phosphatidate phosphatase, encoded by DPP1 (YDR284C)
   enzyme: phosphatidate phosphatase, encoded by APP1 (YNL094W)
- a 1,2-diacyl-sn-glycerol + H2O => a 2-acylglycerol + a fatty acid + H+ (EC 3.1.1.116, 3.1.1.79, 3.1.1.34; RXN-1602)
   enzyme: diacylglycerol lipase, encoded by TGL3 (YMR313C); evidence: experimental, PMID 16267052
- a diphthine methyl ester-[translation elongation factor 2] + H2O => a diphthine-[translation elongation factor 2] + methanol + H+ (EC 3.1.1.97; RXN-15776)
   enzyme: methylated diphthine methylhydrolase, encoded by DPH7 (YBR246W); evidence: experimental, PMID 24739148
- ergosteryl oleate + H2O => ergosterol + oleate + H+ (EC 3.1.1.13; RXN-15135)
   enzyme: steryl ester hydrolase, encoded by YEH2 (YLR020C); evidence: experimental, PMID 15713625, 15632184
   enzyme: steryl ester hydrolase, encoded by YEH1 (YLL012W); evidence: experimental, PMID 15713625, 16835446
   enzyme: steryl ester hydrolase, encoded by TGL1 (YKL140W); inhibited by O-perylenebutylmethylphosphonic-acid-p-nitrophenyl ester; evidence: experimental, PMID 15922657, 15713625
- lanosteryl oleate + H2O => lanosterol + oleate + H+ (EC 3.1.1.13; RXN-15133)
   enzyme: steryl ester hydrolase, encoded by YEH2 (YLR020C); evidence: experimental, PMID 15713625, 15632184
   enzyme: steryl ester hydrolase, encoded by YEH1 (YLL012W); evidence: experimental, PMID 15713625, 16835446
   enzyme: steryl ester hydrolase, encoded by TGL1 (YKL140W); inhibited by O-perylenebutylmethylphosphonic-acid-p-nitrophenyl ester; evidence: experimental, PMID 15922657, 15713625
- 1-oleoyl-sn-glycerol + H2O => glycerol + oleate + H+ (EC 3.1.1.23; RXN-15089)
   enzyme: 1-oleoylglycerol lipase, encoded by MGL2 (YMR210W); evidence: experimental, PMID 26991558
   enzyme: 1-oleoylglycerol lipase, encoded by YJU3 (YKL094W); Km 1-oleoyl-sn-glycerol 260 µM; evidence: experimental, PMID 20554061
- 2-oleoylglycerol + H2O => glycerol + oleate + H+ (EC 3.1.1.23; RXN-15088)
   enzyme: 2-oleoylglycerol lipase, encoded by YJU3 (YKL094W); evidence: experimental, PMID 20554061
- dioleoyl phosphatidate + H2O => 1-oleoyl-sn-glycerol 3-phosphate + oleate + H+ (EC 3.1.1.4; RXN-15068)
   enzyme: dioleoyl phosphatidate lipase, encoded by TGL4 (YKR089C)
- 1-18:1-2-18:1-phosphatidylethanolamine + H2O => 1-(oleoyl)-sn-glycero-3-phosphoethanolamine + oleate + H+ (EC 3.1.1.4; RXN-15067)
   enzyme: phospholipase A2, encoded by TGL4 (YKR089C); evidence: experimental, PMID 16135509, 16267052, 19150427, 20332534
- 1,2-dipalmitoyl-sn-glycero-3-phosphocholine + H2O => 1-palmitoyl-sn-glycero-3-phosphocholine + palmitate + H+ (EC 3.1.1.4; RXN-15065)
   enzyme: phospholipase A2, encoded by TGL4 (YKR089C); evidence: experimental, PMID 16135509, 16267052, 19150427, 20332534
- 1-(oleoyl)-sn-glycero-3-phosphoethanolamine + H2O => sn-glycero-3-phosphoethanolamine + oleate + H+ (EC 3.1.1.5; RXN-15035)
   enzyme: lysophospholipase, encoded by PLB3 (YOL011W), NTE1 (YML059C)
   enzyme: lyso-phosphatidylethanolaminelipase, encoded by PLB2 (YMR006C); inhibited by Mg2+, Fe3+, Al3+; evidence: experimental, PMID 10231538, 10497163, 15588231
   enzyme: lyso-phosphatidylethanolaminelipase, encoded by PLB1 (YMR008C); activated by Triton X-100, melittin, dodecyl sulfate; inhibited by Al3+, Mg2+, Fe3+, Ca2+; evidence: experimental, PMID 8051052, 10231538, 10497163, 15588231
- sn-glycerol 3-phosphate + H2O => glycerol + phosphate (EC 3.1.3.21; RXN-14965)
   enzyme: glycerol-1-phosphatase, encoded by GPP1 (YIL053W), GPP2 (YER062C)
- sn-glycerol 1-phosphate + H2O => glycerol + phosphate (EC 3.1.3.21; RXN-14964)
   enzyme: glycerol-1-phosphatase, encoded by GPP1 (YIL053W), GPP2 (YER062C)
- a phosphatidylcholine + 2 H2O => sn-glycero-3-phosphocholine + 2 carboxylate + 2 H+ (EC 3.1.1; RXN-14899)
   enzyme: phosphatidyl phospholipase B, encoded by NTE1 (YML059C); Km a phosphatidylcholine 50 µM; evidence: experimental, PMID 15044461, 15611060, 19841481
